Enzyme: MAP2K4
Organism: Homo sapiens
Modification: phosphorylation
Protein name: Dual specificity mitogen-activated protein kinase kinase 4

Substrates and sites (the sources may list a subunit or partner of the modifying enzyme):
- MAP2K4: Ser257 [HPRD, KEA, PhosphoSite, SIGNOR, phosphoELM; PMID 9162092]; Thr261 [HPRD, KEA, PhosphoSite, SIGNOR, phosphoELM; PMID 9162092, 11053428, 15911620, 16000309]
- MAPK10: Thr183 [HPRD, KEA; PMID 10715136, 19651622, 15911620]; Tyr185 [HPRD, KEA; PMID 10715136, 19651622, 15911620]; Thr221 [HPRD, KEA, NCI-PID, PhosphoNetworks, PhosphoSite, Reactome, SIGNOR, phosphoELM; PMID 10715136, 19651622, 15911620, 10748139, 11389443, 11489946, 11847100, 12133933, 12354380, 14523011, 16076903, 17143273, 17761173]; Tyr223 [HPRD, KEA, NCI-PID, PhosphoNetworks, PhosphoSite, Reactome, SIGNOR, dbPTM, phosphoELM; PMID 10715136, 19651622, 15911620, 10748139, 11389443, 11489946, 11847100, 12133933, 12354380, 14523011, 16076903, 17143273, 18083107]
- MAPK12: Tyr185 [HPRD, KEA, PhosphoNetworks, PhosphoSite, phosphoELM; PMID 11062067, 19413330]
- MAPK13: Thr180 [SIGNOR; PMID 10066767]; Tyr182 [SIGNOR; PMID 10066767]
- MAPK14: Thr180 [HPRD, NCI-PID, PhosphoSite, SIGNOR, phosphoELM; PMID 7535770, 7693711, 7839144, 7914033, 7997261]; Tyr182 [HPRD, NCI-PID, PhosphoSite, phosphoELM; PMID 7693711, 7839144, 7914033, 7997261]
- MAPK8: Thr183 [HPRD, NCI-PID, PhosphoNetworks, PhosphoSite, SIGNOR, phosphoELM; PMID 10385525, 10499589, 10521444, 10748139, 10791986, 10958661, 10962008, 11099046, 11389443, 11489946, 11847100, 12133933, 12354380, 12709432, 12917261, 14523011, 15068801, 16076903, 16282370, 16440308, 17143273, 7600581, 7600582, 7652575, 7992057, 8702918, 8805275, 8910292, 9108083, 9305638, 9448004, 9487126, 9724739, 9733714, 9860979, 9891069]; Tyr185 [HPRD, KEA, NCI-PID, PhosphoNetworks, PhosphoSite, SIGNOR, dbPTM, phosphoELM; PMID 16153436, 18669648, 11062067, 15755722, 15911620, 17192257, 7839144, 9312068, 95141073, 10385525, 10499589, 10521444, 10748139, 10791986, 10958661, 10962008, 11099046, 11389443, 11489946, 11847100, 12133933, 12354380, 12709432, 12917261, 14523011, 15068801, 16076903, 16282370, 16440308, 17143273, 7600581, 7600582, 7652575, 7992057, 8702918, 8805275, 8910292, 9108083, 9305638, 9448004, 9487126, 9724739, 9733714, 9860979, 9891069, 18083107, 19369195, 19534553, 19690332]; Thr228 [PhosphoSite]; Ser284 [PhosphoSite]; Ser377 [NCI-PID, PhosphoSite; PMID 10962008, 8702918]
- MAPK9: Thr183 [NCI-PID, PhosphoNetworks, Reactome, SIGNOR; PMID 10385525, 10499589, 10748139, 10791986, 11099046, 11389443, 11489946, 11847100, 12133933, 12354380, 14523011, 16076903, 17143273, 17761173, 7600581, 7600582, 7992057, 9305638, 9448004, 9733714, 9860979]; Tyr185 [HPRD, KEA, NCI-PID, PhosphoNetworks, PhosphoSite, REACH, Reactome, SIGNOR, Sparser, dbPTM, phosphoELM; PMID 11062067, 15755722, 16153436, 17192257, 10385525, 10499589, 10748139, 10791986, 11099046, 11389443, 11489946, 11847100, 12133933, 12354380, 14523011, 15911620, 15998799, 16076903, 17143273, 22730327, 7600581, 7600582, 7992057, 9305638, 9448004, 9733714, 9860979, 18083107, 19369195, 19534553]
- RXRA: Tyr249 [KEA, PhosphoSite, SIGNOR, phosphoELM; PMID 10938283]